UMP biosynthesis via de novo pathway in Bifidobacterium longum subsp. infantis (strain ATCC 15697 / DSM 20088 / JCM 1222 / NCTC 11817 / S12)

Class: Pyrimidine metabolism

Sub-pathway: (S)-dihydroorotate from bicarbonate
Step 1 of 3: Carbamoyl phosphate synthase small chain, gene carA (Blon_0737), UniProt B7GPW1, EC 6.3.5.5
  hydrogencarbonate + L-glutamine + 2 ATP + H2O = carbamoyl phosphate + L-glutamate + 2 ADP + phosphate + 2 H(+) [RHEA:18633]
  L-glutamine + H2O = L-glutamate + NH4(+) [RHEA:15889]
  Evidence for the pathway: by sequence model
Step 1 of 3: Carbamoyl phosphate synthase large chain, gene carB (Blon_0738), UniProt B7GPW2, EC 6.3.4.16, 6.3.5.5
  hydrogencarbonate + L-glutamine + 2 ATP + H2O = carbamoyl phosphate + L-glutamate + 2 ADP + phosphate + 2 H(+) [RHEA:18633]
  hydrogencarbonate + NH4(+) + 2 ATP = carbamoyl phosphate + 2 ADP + phosphate + 2 H(+) [RHEA:18029]
  Cofactors: Mg(2+), Mn(2+)
  Function: Large subunit of the glutamine-dependent carbamoyl phosphate synthetase (CPSase). CPSase catalyzes the formation of carbamoyl phosphate from the ammonia moiety of glutamine, carbonate, and phosphate donated by ATP, constituting the first step of 2 biosynthetic pathways, one leading to arginine and/or urea and the other to pyrimidine nucleotides. The large subunit (synthetase) binds the substrates ammonia (free or transferred from glutamine from the small subunit), hydrogencarbonate and ATP and carries out an ATP-coupled ligase reaction, activating hydrogencarbonate by forming carboxy phosphate which reacts with ammonia to form carbamoyl phosphate.
  Evidence for the pathway: by sequence model
Step 2 of 3: Aspartate carbamoyltransferase catalytic subunit, gene pyrB (Blon_1451), UniProt B7GRV4, EC 2.1.3.2
  carbamoyl phosphate + L-aspartate = N-carbamoyl-L-aspartate + phosphate + H(+) [RHEA:20013]
  Evidence for the pathway: by sequence model

Sub-pathway: UMP from orotate
Step 1 of 2: Orotate phosphoribosyltransferase, gene pyrE (Blon_1445), UniProt B7GRU8, EC 2.4.2.10
  orotidine 5'-phosphate + diphosphate = orotate + 5-phospho-alpha-D-ribose 1-diphosphate [RHEA:10380]
  Cofactors: Mg(2+)
  Function: Catalyzes the transfer of a ribosyl phosphate group from 5-phosphoribose 1-diphosphate to orotate, leading to the formation of orotidine monophosphate (OMP).
  Evidence for the pathway: by sequence model
